FMN - Francisellaceae
Francisellaceae, RegPrecise 3

Biological process: Riboflavin biosynthesis
Effector: Flavin mononucleotide
Regulator family: RF00050
Regulator type: RNA regulatory element
Genomes: Francisella tularensis subsp. tularensis SCHU S4 (4 genes); Francisella philomiragia subsp. philomiragia ATCC 25017 (4 genes); Francisella novicida FTE (4 genes)

Regulated gene orthologs, most conserved first:
- ribD (5-amino-6-(5-phosphoribosylamino)uracil reductase (EC 1.1.1.193) / Diaminohydroxyphosphoribosylaminopyrimidine deaminase (EC 3.5.4.26)): 3 of 3 genomes (FTT_1671, Fphi_0713, FTE_0404)
- ribBA (3,4-dihydroxy-2-butanone 4-phosphate synthase / GTP cyclohydrolase II (EC 3.5.4.25)): 3 of 3 genomes (FTT_1673, Fphi_0715, FTE_0402)
- ribH (6,7-dimethyl-8-ribityllumazine synthase (EC 2.5.1.9)): 2 of 3 genomes (FTT_1674, FTE_0401)
- ribB (Riboflavin synthase alpha chain (EC 2.5.1.9)): 1 of 3 genomes (FTT_1672)
- ribE (Riboflavin synthase alpha chain (EC 2.5.1.9)): 1 of 3 genomes (FTE_0403)
